EC 3.5.4.3: guanine deaminase (BRENDA) (part 2 of 3)
Reaction: guanine + H2O = xanthine + NH3

Kumar, K.S.; Sitaramayya, A.; Krishnan, P.S. Guanine deaminase in rat liver and mouse liver and brain (1972), Biochem. J., 128, 1079-1088.
Organisms: Mus musculus, Rattus norvegicus
Protein: mouse; albino mice [Mus musculus]; rat; albino rats [Rattus norvegicus]
Natural substrates and products: guanine + H2O -> xanthine + NH3 [Mus musculus, Rattus norvegicus]
Substrates and products: 8-azaguanine + H2O -> 8-azaxanthine + NH3 [Rattus norvegicus]
Metals and ions: Ca2+ (0.1 mM, 18% activation of isoenzyme A) [Rattus norvegicus]; Cu2+ (0.005 mM 11% activation, isoenzyme A 45% inhibition) [Rattus norvegicus]; Mg2+ (1.0 mM MgSO4, 27% activation of isoenzyme A, 22% of isoenzyme B, 0.5 mM 18% activation of isoenzyme A, 11% activation of isoenzyme B, 1.0 mM MgCl2, 45% activation of isoenzyme A, 33% activation of isoenzyme B, 0.5 mM MgCl2, no effect on isoenzyme A, 11% activation of isoenzyme B) [Rattus norvegicus]; Zn2+ (0.1 mM 11% activation of isoenzyme B, isoenzyme A 27% inhibition) [Rattus norvegicus]
Activators (+): GTP (positive effector of isoenzyme A, no influence on isoenzyme B) [Rattus norvegicus]
Inhibitors (-): Fe2+ (0.1 mM FeSO4, 82% inhibition) [Rattus norvegicus]; Fe3+ (0.25 mM FeCl3, 82% inhibition) [Rattus norvegicus]; guanidine hydrochloride [Rattus norvegicus]; HClO4 [Mus musculus, Rattus norvegicus]; HgCl2 (69% inhibition in 5 min) [Mus musculus]; p-hydroxymercuribenzoate (isoenzyme B more rapidly inactivated and the inhibition is less effectively reversed by thiol supplements than isoenzyme A) [Rattus norvegicus]; Urea (8 M, both isoenzymes) [Rattus norvegicus]
KM: 0.005 mM for guanine [Mus musculus]; 0.0053 mM for guanine (isoenzyme A) [Rattus norvegicus]; 0.0083 mM for 8-Azaguanine (isoenzyme B) [Rattus norvegicus]; 0.018 mM for 8-Azaguanine (isoenzyme A) [Rattus norvegicus]; 0.02 mM for guanine (isoenzyme B) [Rattus norvegicus]; 0.066 mM for guanine [Mus musculus]
Specific activity: 2.42 µmol/min/mg (brain enzyme) [Mus musculus]; 5.1 µmol/min/mg (liver enzyme) [Mus musculus]; 9.9 µmol/min/mg (liver enzyme, isoenzyme A) [Rattus norvegicus]; 33.6 µmol/min/mg (isoenzyme B) [Rattus norvegicus]
Localisation: mitochondrion [Rattus norvegicus]
Source tissue: brain [Mus musculus, Rattus norvegicus]; liver [Mus musculus]; liver (2 isoenzymes) [Rattus norvegicus]
pH optimum: 5.5 (8-azaguanine as substrate) [Rattus norvegicus]; 7-8 [Mus musculus]; 8 [Mus musculus, Rattus norvegicus]
Thermal stability: 50 °C (after incubation for 30 min both isoenzymes A and B retains full activity) [Rattus norvegicus]; 60 °C (isoenzyme A 33% residual activity, isoenzyme B 60% activity lost) [Rattus norvegicus]
Stability: addition of bovine serum albumin stabilizes the 2 isoenzymes in the cold and isoenzyme A in the frozen state [Rattus norvegicus]
Storage: -18°C, isoenzyme A loses about 60% of activity on thawing after 7 days, isoenzyme B is unaltered in activity [Rattus norvegicus]; 0-4°C, activity of isoenzyme A completely lost in 16 days, isoenzyme B loses 30% activity [Rattus norvegicus]; 0°C, retains its activity unaltered during storage for a month [Mus musculus]
Purification: 2 isoenzymes, A and B [Rattus norvegicus]; liver and brain, 2 isoenzymes, A and B [Mus musculus]

Rabinowitz, J.C.; Barker, H.A. Purine fermentation by Clostridium cylindrosporum (1956), J. Biol. Chem., 218, 161-173.
Organisms: Clostridium sp.
Protein: C.cylindrosporum strain HCl; C. acidiurici
Natural substrates and products: guanine + H2O -> xanthine + NH3
Substrates and products: isoguanine is no substrate

Ito, S.; Maeda, T.; Iwasaki, A.; Fujikawa, H.; Okahisa, T.; Saijyou, T.; II, K.; Sano, N.; Matsuda, Y.; Endo, H. Histochemical and biochemical studies on guanase in the human and rat kidney (1991), Acta Histochem., 24, 591-596.
Organisms: Homo sapiens, Mus musculus, Rattus norvegicus
Protein: human [Homo sapiens]; mouse [Mus musculus]; rat [Rattus norvegicus]
Natural substrates and products: guanine + H2O -> xanthine + NH3 [Mus musculus, Homo sapiens, Rattus norvegicus]
Source tissue: brain [Mus musculus, Homo sapiens, Rattus norvegicus]; heart [Homo sapiens]; kidney [Homo sapiens, Rattus norvegicus]; liver [Mus musculus, Homo sapiens, Rattus norvegicus]; skeletal muscle [Homo sapiens]
Application: medicine (enzyme has been implicated in cancer, liver disease, saturine gout, psoriasis and autoimmune disease, histochemical method for demonstration of guanase should be useful clinically, guanase activity increases significantly in lung and gastric cancer tissues or in patients with liver diseases like hepatitis, guanase is a biochemical indicator of rejection in liver transplant recipients, serum enzyme activity is the most sensitive indicator of liver disease, inhibition of guanase has beneficial implications in cancer chemotherapy, an inhibitor as chemotherapeutic agent selectively inhibit the growth of rapidly proliferating cancerous cells via depletion of the purine nucleotide pool) [Homo sapiens]

Canbolat, O.; Durak, I.; Cetin, R.; Kavutcu, M.; Demirci, S.; Oeztuerk, S. Activities of adenosine deaminase, 5'-nucleotidase, guanase, and cytidine deaminase enzymes in cancerous and non-cancerous human breast tissues (1996), Breast Cancer Res. Treat., 37, 189-193.
Organisms: Homo sapiens
Protein: human
Natural substrates and products: guanine + H2O -> xanthine + NH3
Source tissue: breast (cancerous and non-cancerous)
Application: medicine (test for cancerous tissues, lower guanase activities compared with non-cancerous ones)
Names used: GUA

Rajappan, V.P.; Hosmane, R. Analogues of azepinomycin as inhibitors of guanase (1998), Nucleosides Nucleotides, 17, 1141-1151.
Organisms: Homo sapiens, Oryctolagus cuniculus
Protein: human [Homo sapiens]; rabbit [Oryctolagus cuniculus]
Natural substrates and products: guanine + H2O -> xanthine + NH3 [Homo sapiens, Oryctolagus cuniculus]
Inhibitors (-): azepinomycin (naturally occuring guanase inhibitor, antitumor antibiotic) [Oryctolagus cuniculus]
KM: 0.012 mM for guanine [Oryctolagus cuniculus]
Source tissue: liver [Homo sapiens, Oryctolagus cuniculus]
Application: medicine (enzyme has been implicated in cancer, liver disease, saturine gout, psoriasis and autoimmune disease, histochemical method for demonstration of guanase should be useful clinically, guanase activity increases significantly in lung and gastric cancer tissues or in patients with liver diseases like hepatitis, guanase is a biochemical indicator of rejection in liver transplant recipients, serum enzyme activity is the most sensitive indicator of liver disease, inhibition of guanase has beneficial implications in cancer chemotherapy, an inhibitor as chemotherapeutic agent selectively inhibit the growth of rapidly proliferating cancerous cells via depletion of the purine nucleotide pool) [Homo sapiens]

Yuan, G.; Bin, J.C.; McKay, D.J.; Snyder, F.F. Cloning and characterization of human guanine deaminase. Purification and partial amino acid sequence of the mouse protein (1999), J. Biol. Chem., 274, 8175-8180.
Organisms: Homo sapiens, Mus musculus, Sus sp.
Protein: GDA (Q9Y2T3) (human) [Homo sapiens]; mouse [Mus musculus]; pig [Sus sp.]
Natural substrates and products: guanine + H2O => xanthine + NH3 [Mus musculus, Sus sp., Homo sapiens]
Metals and ions: Mn2+ (addition results in 2fold increase of activity) [Homo sapiens]; Zn2+ (association of 1 atom per enzyme monomer) [Homo sapiens]
Inhibitors (-): p-hydroxymercuribenzoate [Homo sapiens]
KM: 0.0095 mM for guanine (recombinant enzyme, expressed in DH5-alpha cells) [Homo sapiens]; 0.011 mM for guanine [Sus sp.]; 0.0153 mM for guanine [Homo sapiens]; 0.0227 mM for guanine [Mus musculus]
Specific activity: 9.53 µmol/min/mg (recombinant enzyme) [Homo sapiens]
Localisation: cytosol [Homo sapiens]
Source tissue: brain [Mus musculus, Sus sp., Homo sapiens]; erythrocyte [Mus musculus]; intestine (small intestine) [Mus musculus]; kidney [Homo sapiens]; liver [Mus musculus, Homo sapiens]
Subunits: dimer (2 * 50000, SDS-PAGE) [Mus musculus, Sus sp., Homo sapiens]; dimer (2 * 59000, SDS-PAGE) [Homo sapiens]; dimer (2 * 55000, can be converted into monomeric form by addition of sulfhydryl groups) [Sus sp., Homo sapiens]; tetramer (4 * 50000, erythrocytic enzyme, 5% of the protein present, SDS-PAGE) [Mus musculus]
Molecular weight: 50000 Da (2 * 50000, SDS-PAGE) [Mus musculus, Sus sp., Homo sapiens]; 50000 Da (4 * 50000, erythrocytic enzyme, 5% of the protein present, SDS-PAGE) [Mus musculus]; 51040 Da (calculated from cDNA corresponding to an open reading frame) [Homo sapiens]; 55000 Da (2 * 55000, can be converted into monomeric form by addition of sulfhydryl groups) [Sus sp., Homo sapiens]; 59000 Da (2 * 59000, SDS-PAGE) [Homo sapiens]; 100000 Da (gel filtration) [Homo sapiens]; 200000 Da [Homo sapiens]; 200000 Da (erythrocytic enzyme, 5% of the protein present) [Mus musculus]
pH optimum: 7 (recombinant protein, expressed in mice DH5-alpha cells, Km remains constant between pH 6.5 and pH 7.5) [Homo sapiens]
Cloning: cloned from kidney and brain cDNA libraries, PCR, subcloned into bacterial expression vector pMAL-c2, expressed in mice DH5-alpha cells and purified [Homo sapiens]
Application: medicine (enzyme has been implicated in cancer, liver disease, saturine gout, psoriasis and autoimmune disease, histochemical method for demonstration of guanase should be useful clinically, guanase activity increases significantly in lung and gastric cancer tissues or in patients with liver diseases like hepatitis, guanase is a biochemical indicator of rejection in liver transplant recipients, serum enzyme activity is the most sensitive indicator of liver disease, inhibition of guanase has beneficial implications in cancer chemotherapy, an inhibitor as chemotherapeutic agent selectively inhibit the growth of rapidly proliferating cancerous cells via depletion of the purine nucleotide pool) [Homo sapiens]
Names used: human guanine deaminase [Homo sapiens]

Maynes, J.T.; Yuan, R.G.; Snyder, F.F. Identification, expression and characterization of Escherichia coli guanine deaminase (2000), J. Bacteriol., 8, 4658-4660.
Organisms: Escherichia coli, Homo sapiens
Protein: GDA (Q9Y2T3) (human) [Homo sapiens]
Natural substrates and products: guanine + H2O -> xanthine + NH3 [Escherichia coli, Homo sapiens]
Metals and ions: Zn2+ (association of 1 atom per enzyme monomer) [Escherichia coli, Homo sapiens]
KM: 0.015 mM for guanine (recombinant protein) [Escherichia coli]
Molecular weight: 50200 Da (recombinant protein) [Escherichia coli]
Cloning: gene identified with human cDNA, amplified, subcloned into pMAL-c2 vector, expressed and purified [Escherichia coli]
Names used: E. coli guanine deaminase [Escherichia coli]

Liaw, S.H.; Chang, Y.J.; Lai, C.T.; Chang, H.C.; Chang, G.G. Crystal structure of Bacillus subtilis guanine deaminase: the first domain-swapped structure in the cytidine deaminase superfamily (2004), J. Biol. Chem., 279, 35479-35485.
Organisms: Bacillus subtilis
Protein: guaD (O34598)
Reaction and mechanism: guanine + H2O = xanthine + NH3 (mechanism)
Metals and ions: Zn2+ (essential, surrounding ligands are H53, C83, C86)
Subunits: dimer (intertwined dimer, crystallization data)

Chang Yu Ju, C.Y.; Huang Chun Hsian, H.C.; Hu Chih Yun, H.C.; Liaw Shwu Hue, L.S. Crystallization and preliminary crystallographic analysis of Bacillus subtilis guanine deaminase (2004), Acta Crystallogr. Sect. D, 60, 1152-1154.
Organisms: Bacillus subtilis
Inhibitors (-): hypoxanthine
Crystal structure: in absence and presence of inhibitor hypoxanthine, growth of crystals in 30% polyethylene glycol

Roberts, E.L.; Newton, R.P. Estimation of guanine deaminase using guanosine as a "prosubstrate" (2004), Anal. Biochem., 324, 250-257.
Organisms: Homo sapiens
Specific activity: colorimetric and HPLC assay method using guanosine as a prosubstrate. Method is suitable for routine assays for measuring plasma enzyme over a wide range of activites
Source tissue: blood plasma
Application: analysis (colorimetric and HPLC assay method using guanosine as a prosubstrate. Method is suitable for routine assays for measuring plasma enzyme over a wide range of activites); medicine (colorimetric and HPLC assay method using guanosine as a prosubstrate. Method is suitable for routine assays for measuring plasma enzyme over a wide range of activites)

Ujjinamatada, R.K.; Bhan, A.; Hosmane, R.S. Design of inhibitors against guanase: Synthesis and biochemical evaluation of analogues of azepinomycin (2006), Bioorg. Med. Chem. Lett., 16, 5551-5554.
Organisms: Oryctolagus cuniculus
Protein: commercial preparation
Natural substrates and products: guanine + H2O -> xanthine + NH3
Substrates and products: guanine + H2O -> xanthine + NH3 (reaction via tetrahedral intermediate)
Inhibitors (-): 3-benzyl-6-(hydroxymethyl)-3,4,6,7-tetrahydroimidazo[4,5-e][1,4]diazepine-5,8-dione (competitive; competitive, the presence of a benzyl group at position-3 enhances the inhibitory activity by greater than twofold as compared to that without the benzyl group); 6-(hydroxymethyl)-3,4,6,7-tetrahydroimidazo[4,5-e][1,4]diazepine-5,8-dione (competitive; competitive, the presence of a benzyl group at position-3 enhances the inhibitory activity by greater than twofold as compared to that without the benzyl group); 6-hydroxy-3,4,6,7-tetrahydroimidazo[4,5-e][1,4]diazepine-5,8-dione (i.e. azepinomycin)
Ki: 0.0005 mM for 6-hydroxy-3,4,6,7-tetrahydroimidazo[4,5-e][1,4]diazepine-5,8-dione (pH 7.4, 25°C); 0.00201 mM for 3-benzyl-6-(hydroxymethyl)-3,4,6,7-tetrahydroimidazo[4,5-e][1,4]diazepine-5,8-dione (pH 7.4, 25°C); 0.00536 mM for 6-(hydroxymethyl)-3,4,6,7-tetrahydroimidazo[4,5-e][1,4]diazepine-5,8-dione (pH 7.4, 25°C); 0.02 mM for 3-benzyl-6-(hydroxymethyl)-3,4,6,7-tetrahydroimidazo[4,5-e][1,4]diazepine-5,8-dione (pH 7.4, 25°C); 0.054 mM for 6-(hydroxymethyl)-3,4,6,7-tetrahydroimidazo[4,5-e][1,4]diazepine-5,8-dione (pH 7.4, 25°C)
KM: kinetics; 0.00966 mM for guanine (pH 7.4, 25°C)
Source tissue: commercial preparation (from liver); liver
pH optimum: 7.4 (assay at)
Temperature optimum: 25 °C (assay at)
Names used: GDA; guanase

Saint-Marc, C.; Daignan-Fornier, B. GUD1 (YDL238c) encodes Saccharomyces cerevisiae guanine deaminase, an enzyme expressed during post-diauxic growth (2004), Yeast, 21, 1359-1363.
Organisms: Saccharomyces cerevisiae
Protein: enzyme activity increases during post-diauxic growth, decrease of guanine may be required when cells shift from proliferation to quiescence
Substrates and products: guanine + H2O -> xanthine + NH3
Names used: GUD1

Sannomiya, K.; Honda, H.; Kubo, K.; Ii, K.; Yuan, Y.; Aoyagi, E.; Muguruma, N.; Shimizu, I.; Ito, S. A histochemical and immunohistochemical investigation of guanase and nedasin in rat and human tissues (2006), J. Med. Invest., 53, 246-254.
Organisms: Homo sapiens, Rattus norvegicus
Source tissue: brain [Homo sapiens]; epithelium (biliary) [Homo sapiens, Rattus norvegicus]; hepatocyte [Homo sapiens, Rattus norvegicus]; kidney [Homo sapiens]; liver (biliary epithelium and hepatocytes) [Homo sapiens]; immunohistochemic expression analysis of guanase, and comparison with the expression profile of nedasin, which might be an isozyme of guanase, nedasin and guanase expression is identical in all tissues but the liver, overview [Homo sapiens, Rattus norvegicus]; small intestine [Homo sapiens]; vascular endothelium [Rattus norvegicus]
Names used: guanase [Homo sapiens, Rattus norvegicus]

Kubo, K.; Honda, H.; Honda, H.; Sannomiya, K.; Aying, Y.; Mei, W.; Mi, S.; Aoyagi, E.; Simizu, I.; Ii, K.; Ito, S. Histochemical and immunohistochemical investigation of guanase and nedasin in human tissues (2006), J. Med. Invest., 53, 264-270.
Organisms: Homo sapiens
Substrates and products: nedasin, an enzyme involved in synaptic connections between neurons binding to neuronal and endocrine lethal discs large, might be an isozyme of guanase, overview
Localisation: cytoplasm; extracellular
Source tissue: epithelium (biliary and mucosal); hepatocyte; jejunum (of a patient with resected gastric cancer); kidney (proximal tubule); liver (enzyme release, biliary epithelium); liver cancer cell (metastatic); immunohistochemic expression analysis of guanase, and comparison with the expression profile of nedasin, which might be an isozyme of guanase, overview, no expression of guanase in skeletal muscle; renal cell carcinoma cell; small intestine (mucosal epithelium)
Names used: guanase

Yao, L.; Cukier, R.I.; Yan, H. Catalytic mechanism of guanine deaminase: an ONIOM and molecular dynamics study (2007), J. Phys. Chem. B, 111, 4200-4210.
Organisms: Bacillus subtilis
Reaction and mechanism: guanine + H2O = xanthine + NH3 (catalytic mechanism, quantum mechanical calculations using multilayered ONIOM and molecular dynamics study, the active-site residues of the enzyme do not affect the tautomeric state of guanine, Glu55 and Asp114 play important roles in proton shuttling in the reaction, proton transfer from a Zn-bound water to protonate Asp114, which can then transfer its proton to the N3 of the bound guanine, facilitating the nucleophilic attack on C2 of the guanine by the Zn-bound hydroxide to form a tetrahedral intermediate. Glu55 then transfers a proton from the Zn-hydroxide to the amino group of the reaction intermediate, ammonia leaves the active site, and xanthine is freed by the cleavage of the Zn-O2 bond)
Natural substrates and products: guanine + H2O -> xanthine + NH3
Substrates and products: guanine + H2O -> xanthine + NH3 (substrate binding structure and tautomerization of the bound guanine, reaction steps in a detailed overview)
Metals and ions: Zn2+ (a zinc metalloenzyme)

Fernandez, J.R.; Welsh, W.J.; Firestein, B.L. Structural characterization of the zinc binding domain in cytosolic PSD-95 interactor (cypin): Role of zinc binding in guanine deamination and dendrite branching (2008), Proteins, 70, 873-881.
Organisms: Rattus norvegicus
Natural substrates and products: guanine + H2O -> xanthine + NH3 (the enzyme plays a central role in neuronal development, and an active role in regulating dendrite branching in hippocampal neurons, cypin-promoted increases in dendrite number are dependent on its zinc-dependent guanine deaminase activity, overview)
Substrates and products: guanine + H2O -> xanthine + NH3
Metals and ions: Zn2+ (essential for activity, binding structure, computational homology modeling shows that several histidines and aspartic acid residues are responsible for zinc binding, e.g. His82, His84, His240, His279, and Asp330, overview)
Localisation: cytosol
Source tissue: brain; hippocampus; neuron
Variants: D330A (site-directed mutagenesis, the mutant shows reduced activity compared to the wild-type enzyme); H240A (site-directed mutagenesis, the mutant shows reduced activity compared to the wild-type enzyme); H279A (site-directed mutagenesis, the mutant shows reduced activity compared to the wild-type enzyme); H71A (site-directed mutagenesis, the mutant shows slightly reduced activity compared to the wild-type enzyme); H82A (site-directed mutagenesis, the mutant shows reduced activity compared to the wild-type enzyme); H84A (site-directed mutagenesis, the mutant shows reduced activity compared to the wild-type enzyme); I83A (site-directed mutagenesis, the mutant shows slightly reduced activity compared to the wild-type enzyme)
Subunits: computational homology modeling techniques to construct a three dimensional structural model of cypin, overview
pH optimum: 7.4 (assay at)
Temperature optimum: 37 °C (assay at)
Cloning: expression of wild-type and mutant enzymes in COS-7 cells, subcloning in Escherichia coli strain DH5alpha
Names used: cypin; cytosolic PSD-95 interactor; cypin is a member of the metal-dependent aminohydrolase family

Medici, R.; Lewkowicz, E.S.; Iribarren, A.M. Arthrobacter oxydans as a biocatalyst for purine deamination (2008), FEMS Microbiol. Lett., 289, 20-26.
Organisms: Pseudarthrobacter oxydans
Natural substrates and products: guanine + H2O -> xanthine + NH3 (nucleotide metabolism)
Substrates and products: 2,6-diaminopurine + H2O -> xanthine + NH3; 2-amino-6-chloropurine + H2O -> 6-chloro-3,9-dihydro-2H-purin-2-one + NH3; 2-amino-6-methoxypurine + H2O -> 6-methoxy-3,9-dihydro-2H-purin-2-one + NH3
Application: drug development (because these enzymes play an important role in nucleotide metabolism, they are relevant targets in anticancer and antibacterial therapies)
Names used: GDA; guanine deaminase

Fernandez, J.R.; Sweet, E.S.; Welsh, W.J.; Firestein, B.L. Identification of small molecule compounds with higher binding affinity to guanine deaminase (cypin) than guanine (2010), Bioorg. Med. Chem., 18, 6748-6755.
Organisms: Homo sapiens, Oryctolagus cuniculus, Rattus norvegicus
Protein: GDA (Q9Y2T3) [Homo sapiens]
Substrates and products: guanine + H2O -> xanthine + NH3 [Rattus norvegicus, Oryctolagus cuniculus, Homo sapiens]
Metals and ions: Zn2+ (contains zinc) [Rattus norvegicus, Oryctolagus cuniculus, Homo sapiens]
Activators (+): 2-dimethylamino-6-hydroxypurine (promotes GDA activity when guanine is added) [Rattus norvegicus, Oryctolagus cuniculus]
Inhibitors (-): 2,6-diaminopurine [Homo sapiens, Oryctolagus cuniculus, Rattus norvegicus]; 5-amino-4-imidazole carboxamide [Homo sapiens, Oryctolagus cuniculus, Rattus norvegicus]; 7-methylguanine [Homo sapiens, Oryctolagus cuniculus, Rattus norvegicus]; Caffeine [Homo sapiens, Oryctolagus cuniculus, Rattus norvegicus]; N-2-acetylguanine [Homo sapiens, Oryctolagus cuniculus, Rattus norvegicus]; uric acid [Homo sapiens, Oryctolagus cuniculus, Rattus norvegicus]; xanthine [Homo sapiens, Oryctolagus cuniculus, Rattus norvegicus]
Ki: 0.00188 mM for 2,6-diaminopurine (in 25 mM Tris-HCl, 137 mM NaCl, 2.7 mM KCl, at pH 7.4 and 25°C) [Oryctolagus cuniculus]; 0.00196 mM for xanthine (in 25 mM Tris-HCl, 137 mM NaCl, 2.7 mM KCl, at pH 7.4 and 25°C) [Oryctolagus cuniculus]; 0.00344 mM for N-2-acetylguanine (in 25 mM Tris-HCl, 137 mM NaCl, 2.7 mM KCl, at pH 7.4 and 25°C) [Oryctolagus cuniculus]; 0.00434 mM for uric acid (in 25 mM Tris-HCl, 137 mM NaCl, 2.7 mM KCl, at pH 7.4 and 25°C) [Oryctolagus cuniculus]; 0.00444 mM for 5-amino-4-imidazole carboxamide (in 25 mM Tris-HCl, 137 mM NaCl, 2.7 mM KCl, at pH 7.4 and 25°C) [Oryctolagus cuniculus]; 0.00555 mM for 7-methylguanine (in 25 mM Tris-HCl, 137 mM NaCl, 2.7 mM KCl, at pH 7.4 and 25°C) [Oryctolagus cuniculus]; 0.0102 mM for Caffeine (in 25 mM Tris-HCl, 137 mM NaCl, 2.7 mM KCl, at pH 7.4 and 25°C) [Oryctolagus cuniculus]
KM: 0.01121 mM for guanine (in 25 mM Tris-HCl, 137 mM NaCl, 2.7 mM KCl, at pH 7.4 and 25°C) [Rattus norvegicus]
Function: physiological function (GDA (cypin) mediates microtubule assembly) [Rattus norvegicus, Oryctolagus cuniculus, Homo sapiens]
Source tissue: liver [Oryctolagus cuniculus]
Application: medicine (GDA is an attractive and potential drug target for treatment of both liver diseases and cognitive disorders) [Rattus norvegicus, Oryctolagus cuniculus, Homo sapiens]
Names used: cypin [Rattus norvegicus, Oryctolagus cuniculus, Homo sapiens]; GDA [Rattus norvegicus, Oryctolagus cuniculus, Homo sapiens]

Seffernick, J.L.; Dodge, A.G.; Sadowsky, M.J.; Bumpus, J.A.; Wackett, L.P. Bacterial ammeline metabolism via guanine deaminase (2010), J. Bacteriol., 192, 1106-1112.
Organisms: Bradyrhizobium japonicum, Bradyrhizobium japonicum USDA 110, Escherichia coli, Pseudomonas putida, Pseudomonas putida KT 2240, Homo sapiens
Protein: GDA (Q9Y2T3) [Homo sapiens]
Substrates and products: ammeline + H2O => ammelide + NH3 [Escherichia coli, Bradyrhizobium japonicum, Pseudomonas putida, Homo sapiens, Bradyrhizobium japonicum USDA 110, Pseudomonas putida KT 2240]; guanine + H2O -> xanthine + NH3 [Escherichia coli, Bradyrhizobium japonicum, Pseudomonas putida, Homo sapiens, Bradyrhizobium japonicum USDA 110, Pseudomonas putida KT 2240]; the enzyme does not metabolize ammelide or melamine [Escherichia coli, Bradyrhizobium japonicum, Pseudomonas putida, Homo sapiens, Bradyrhizobium japonicum USDA 110, Pseudomonas putida KT 2240]
Function: malfunction (an guanine deaminase deletion mutant is deficient in ammeline deaminase activity) [Escherichia coli]; physiological function (guanine deaminase catalyzes ammeline deamination at rates sufficient to support bacterial growth on ammeline as a sole nitrogen source) [Escherichia coli, Bradyrhizobium japonicum, Pseudomonas putida]
Cloning: expressed in Escherichia BL21(DE3) pLysS cells [Bradyrhizobium japonicum]
Purification: HiTrap IMAC column chromatography [Bradyrhizobium japonicum, Homo sapiens]

Kim, J.; Park, S.I.; Ahn, C.; Kim, H.; Yim, J. Guanine deaminase functions as dihydropterin deaminase in the biosynthesis of aurodrosopterin, a minor red eye pigment of Drosophila (2009), J. Biol. Chem., 284, 23426-23435.
Organisms: Drosophila melanogaster, Drosophila melanogaster Oregon-R
Substrates and products: 7,8-dihydropterin + H2O -> 7,8-dihydrolumazine + NH3 (the enzyme exhibits 40fold higher activity for guanine than for 7,8-dihydropterin. Guanine deaminase functions as dihydropterin deaminase in the biosynthesis of aurodrosopterin) [Drosophila melanogaster, Drosophila melanogaster Oregon-R]; 8-azaguanine + H2O -> ? (the enzyme shows 60% activity for 8-azaguanine relative to 7,8-dihydropterin) [Drosophila melanogaster, Drosophila melanogaster Oregon-R]; guanine + H2O -> xanthine + NH3 [Drosophila melanogaster, Drosophila melanogaster Oregon-R]; guanosine + H2O -> ? (the enzyme shows 5% activity for guanosine relative to 7,8-dihydropterin) [Drosophila melanogaster, Drosophila melanogaster Oregon-R]; the enzyme has no deaminase activities for other dihydropteridines such as 7,8-dihydrobiopterin, 7,8-dihydroneopterin, and sepiapterin, it also does not show deaminase activity with fully oxidized pteridines such as pterin, biopterin, neopterin, monapterin, xanthopterin, isoxanthopterin, aminopterin, 6-formylpterin, 6-carboxypterin, and 6-hydroxymethylpterin. Moreover the enzyme does not use folic acid, pyrimidodiazepine, drosopterin, or isodrosopterin as a substrate. No activity is found for adenine and adenosine [Drosophila melanogaster, Drosophila melanogaster Oregon-R]
Inhibitors (-): 4-chloromercuribenzoate (the deaminase activities for both 7,8-dihydropterin and guanine are completely inhibited in the presence of 1 mM 4-chloromercuribenzoate) [Drosophila melanogaster]; adenine (at concentrations of 1 and 10 mM, adenine shows weak inhibitory effect on both, guanine deaminase activity (7.1 and 24% inhibition) and dihydropterin deaminase activity (10.3 and 14.1% inhibition)) [Drosophila melanogaster]; adenosine (at concentrations of 1 and 10 mM, adenosine shows weak inhibitory effec on both, guanine deaminase activity (5.6 and 22.7% inhibition) and dihydropterin deaminase activity (11.5 and 16.7% inhibition)) [Drosophila melanogaster]; allopurinol (at concentrations of 1 and 10 mM, potassium fluoride shows weak inhibitory effect on both, guanine deaminase activity (5.2 and 11% inhibition) and dihydropterin deaminase activity (6.2 and 10.1% inhibition)) [Drosophila melanogaster]; guanosine (at concentrations of 1 and 10 mM, guanosine shows weak inhibitory effect on both, guanine deaminase activity (1.8 and 12.5% inhibition) and dihydropterin deaminase activity (3.8 and 5.1% inhibition)) [Drosophila melanogaster]; KCN (KCN inhibits dihydropterin deaminase activity strongly 98.6% inhibition at 10 mM whereas it has almost no inhibitory effect on guanine deaminase activity at the same concentration) [Drosophila melanogaster]; lumazine (at concentrations of 1 and 10 mM, allopurinol shows weak inhibitory effect on both, guanine deaminase activity (4.5 and 17.8% inhibition) and dihydropterin deaminase activity (3.2 and 10% inhibition)) [Drosophila melanogaster]; potassium fluoride (at concentrations of 1 and 10 mM, potassium fluoride shows weak inhibitory effect on both, guanine deaminase activity (3.6 and 8.1% inhibition) and dihydropterin deaminase activity (0 and 1.2% inhibition)) [Drosophila melanogaster]; pterin (pterin strongly inhibits guanine deaminase activity (57.8% inhibition at 1 mM), whereas it has a weak effect on dihydropterin deaminase activity) [Drosophila melanogaster]
KM: 0.0757 mM for guanine (in 100 mM potassium phosphate buffer (pH 7.5), at 40°C) [Drosophila melanogaster]; 1.621 mM for 7,8-dihydropterin (in 100 mM potassium phosphate buffer (pH 7.5), at 40°C) [Drosophila melanogaster]
kcat: 16.3 s-1 for 7,8-dihydropterin (in 100 mM potassium phosphate buffer (pH 7.5), at 40°C) [Drosophila melanogaster]; 649 s-1 for guanine (in 100 mM potassium phosphate buffer (pH 7.5), at 40°C) [Drosophila melanogaster]
kcat/KM: 10 mM-1 s-1 for 7,8-dihydropterin (in 100 mM potassium phosphate buffer (pH 7.5), at 40°C) [Drosophila melanogaster]; 8600 mM-1 s-1 for guanine (in 100 mM potassium phosphate buffer (pH 7.5), at 40°C) [Drosophila melanogaster]
Specific activity: 0.00011 µmol/min/mg (crude extract, at 50°C, using 7,8-dihydropterin as substrate, pH not specified in the publication) [Drosophila melanogaster]; 0.6435 µmol/min/mg (after 5850fold purification, at 50°C, using 7,8-dihydropterin as substrate, pH not specified in the publication) [Drosophila melanogaster]
Function: metabolism (guanine deaminase functions as dihydropterin deaminase in the biosynthesis of aurodrosopterin) [Drosophila melanogaster]
Subunits: monomer (1 * 48000, native enzyme, SDS-PAGE and gel filtration) [Drosophila melanogaster]
Molecular weight: 48000 Da (gel filtration) [Drosophila melanogaster]
pH optimum: 7.5 [Drosophila melanogaster]
Temperature optimum: 40 °C [Drosophila melanogaster]
pI: 5.7 (isoelectric focusing) [Drosophila melanogaster]
Cloning: expressed in Escherichia coli BL21 cells [Drosophila melanogaster]
Purification: ammonium sulfate precipitation, phenyl-Sepharose column chromatography, Sephacryl HR S 300 gel filtration [Drosophila melanogaster]

Murphy, P.M.; Bolduc, J.M.; Gallaher, J.L.; Stoddard, B.L.; Baker, D. Alteration of enzyme specificity by computational loop remodeling and design (2009), Proc. Natl. Acad. Sci. USA, 106, 9215-9220.
Organisms: Homo sapiens
Protein: GDA (Q9Y2T3)
Substrates and products: ammelide + H2O -> cyanuric acid + NH3 (the absolute activity toward ammelide is 7 orders of magnitude lower than the activity of wild type GDA for guanine); guanine + H2O -> xanthine + NH3
Metals and ions: Zn2+ (contains zinc)
Purification: Ni-NTAcolumn chromatography
Names used: GDA

Guzman, K.; Badia, J.; Gimenez, R.; Aguilar, J.; Baldoma, L. Transcriptional regulation of the gene cluster encoding allantoinase and guanine deaminase in Klebsiella pneumoniae (2011), J. Bacteriol., 193, 2197-2207.
Organisms: Klebsiella pneumoniae
Substrates and products: guanine + H2O -> xanthine + NH3 (enzyme shows activity toward guanine not toward adenine)
KM: 0.0089 mM for guanine (pH 7.4, 37°C)
Expression: expression of guaD is mainly regulated by nitrogen availability through the action of NtrC
pH optimum: 7.4 (assay at)
Temperature optimum: 37 °C (assay at)
Names used: guaD; guanine deaminase

Bitra, A.; Hussain, B.; Tanwar, A.S.; Anand, R. Identification of function and mechanistic insights of guanine deaminase from Nitrosomonas europaea: role of the C-terminal loop in catalysis (2013), Biochemistry, 52, 3512-3522.
Organisms: Nitrosomonas europaea
Protein: NE0047 (Q82Y41)
Natural substrates and products: ammeline + H2O -> ?; guanine + H2O -> xanthine + NH3
Metals and ions: Zn2+ (dependent on)
kcat/KM: 120 mM-1 s-1 for guanine (pH and temperature not specified in the publication)
Variants: E143X (the mutation results in a complete loss of activity); E79X (the mutation results in a complete loss of activity); the mutant form of the enzyme with the deletion of the extreme nine amino acids does not exhibit any enzyme activity
Subunits: homodimer (x-ray crystallography)
Crystal structure: in complex with 8-azaguanine, hanging drop vapor diffusion method
Names used: NE0047